Pathway figure: Proposed pathway for urea and nitrate acquisition in root cells
Paper: Molecular and physiological interactions of urea and nitrate uptake in plants. Roberto Pinton, et al. Plant Signal Behav. 2016 Jan;11(1):e1076603. PMC4871653, Figure 1

Caption: Proposed pathway for urea and nitrate acquisition in root cells. Comparison of 3 treatments containing nitrogen in the form of: (A), urea alone (orange dots); (B), nitrate alone (green dots); or (C), urea plus nitrate. Blue rectangles, transporters belonging to HATS (i.e. DUR3, NRT2s); blue ovals, transporters belonging to LATS (i.e., PIPs, NIPs, NRT1s); line arrows, enzymatic reactions for N-assimilation; dashed arrows, feedback regulation on acquisition systems by N-sources itself or by metabolic products; bold arrows, activation of an assimilatory pathway; blue triangle, translocation of amino acids to the sink organs (A, B): putative response of root cells when a single N source (urea or nitrate) is available in the external solution. The acquisition of urea (or nitrate) is induced by N source and the source is rapidly accumulated in the cytosol. To overcome cytotoxic levels of urea (or nitrate), a feedback regulation on transport systems are activated by substrate itself or by N-metabolic products. Concerning the feedback regulation of urea-HATS, it might involve a putative post-transcriptional modification or re-targeting of DUR3 protein using a trafficking pathway (such as the trans-Golgi network, TGN). C: when both N-sources are present, root cells are more efficient in the acquisition of urea and nitrate through the enhancement and cooperation between assimilatory pathways, cytosolic and plastidial ones. This mechanisms might even allow a better control on the homeostasis of urea and nitrate in the cytosol, with no need for a feedback regulation on the uptake. Drawing of plant has been modified from http://udl.concord.org/artwork/plant_34/pl_34_index.html.
